PGAM5 (Homo sapiens): relations recorded in Comparative Toxicogenomics Database
Pathway Commons computed the links between genes from records about chemicals. Many just mean that two genes share a chemical or a treatment in the cited papers.

PGAM5 changes the state of CASP3 [PMID 37156403]; MAP1LC3B [PMID 37156403]; MLKL [PMID 36273635]; RIPK1 [PMID 36273635]; RIPK3 [PMID 36273635].
PGAM5 controls expression of CASP3 [PMID 29241732]; PINK1 [PMID 37156403]; PRKN [PMID 37156403]; SQSTM1 [PMID 36273635].
PGAM5 has its expression controlled by CSNK2A1 [PMID 37156403]; FGF2 [PMID 37664457]; NAT10 [PMID 35877022].
PGAM5 has its state changed by OGA.
PGAM5 is affected by 17beta-estradiol [PMID 23019147, 31614463]; 4,4'-sulfonyldiphenol [PMID 31601247, 34186270]; Arsenic Trioxide [PMID 25419056]; CGP 52608 [PMID 28238834]; all-trans-retinoic acid [PMID 33167477]; aristolochic acid A [PMID 33212167]; atrazine [PMID 22378314]; benzo[a]pyrene [PMID 27901495, 30157460]; benzo[a]pyrene diol epoxide I [PMID 20382639]; cannabidiol [PMID 34122009]; clozapine [PMID 34122009]; cyclosporin A [PMID 25562108]; dicrotophos [PMID 28302478]; dioxygen [PMID 26516004]; doxorubicin [PMID 29803840]; enzyme inhibitor [PMID 23301498]; ethyl methanesulfonate [PMID 23649840]; formaldehyde [PMID 23649840]; fulvestrant [PMID 31601247]; genistein [PMID 23019147]; ivermectin [PMID 32959892]; methyl methanesulfonate [PMID 23649840]; methylmercury chloride [PMID 28001369]; p-chloromercuribenzoic acid [PMID 27188386]; paracetamol [PMID 26690555].
PGAM5 is affected by rotenone [PMID 37156403]; silicon dioxide [PMID 25895662]; sodium arsenite [PMID 29361514, 34032870].
PGAM5 is in a complex with RORA.